THOC6: innate immunity interactions
Curated in InnateDB. Organism: Homo sapiens.

RNF2 (RING1B) physically associates with THOC6 (physical association). anti bait coimmunoprecipitation, epithelial cell, prostate gland, PMID 24457600
SUZ12 physically associates with THOC6 (physical association). anti bait coimmunoprecipitation, epithelial cell, prostate gland, PMID 24457600